MEPCE (Homo sapiens): relations recorded in Comparative Toxicogenomics Database
This database curates links between chemicals and genes. Its gene-to-gene pairs are inferred by rule, often only because both genes are linked to the same chemical, so the cited papers may not show a direct effect.

MEPCE has its expression controlled by NOG [PMID 27188386].
MEPCE has its state changed by OGA.
MEPCE is affected by 2-deoxy-D-glucose [PMID 33770205]; Enterolactone [PMID 19167446]; FR900359 [PMID 37730182]; HC toxin [PMID 33770205]; N(alpha)-methyl-L-tryptophan [PMID 31054353]; aristolochic acid A [PMID 33212167]; atrazine [PMID 22378314]; benzo[a]pyrene [PMID 27901495]; benzo[a]pyrene diol epoxide I [PMID 19150397]; bisphenol A [PMID 30903817]; bleomycin A2 [PMID 33770205]; butanal [PMID 26079696]; caffeine [PMID 35688186]; copper(II) sulfate [PMID 19549813]; coumarin [PMID 35688186]; coumestrol [PMID 19167446]; cyclosporin A [PMID 27989131]; diazinon [PMID 22964155]; dorsomorphin [PMID 27188386]; doxorubicin [PMID 29803840]; enzyme inhibitor [PMID 23301498]; iron dichloride [PMID 35984750]; leflunomide [PMID 28988120]; ozone [PMID 35430440]; quercetin [PMID 35688186].
MEPCE is affected by ribonucleotide; trichostatin A [PMID 24935251, 28542535]; urethane [PMID 28818685]; valproic acid [PMID 19101580, 19136453, 22083351, 23179753, 24935251, 25979313 and 3 more]; vorinostat [PMID 22083351, 27188386].